Protein: Pdcd1 (programmed cell death 1)
Species: Mus musculus
Database: PhosphoSitePlus regulatory sites
Protein type: Apoptosis; Membrane protein, integral
UniProt: Q02242

Modified sites with a known effect (2):
- Y225 phosphorylation: APVPSVAyEELDFQG | process: cell growth, induced | note: increased three-dimensional tumor growth | PMID 26359984
- Y248 phosphorylation: TACVHTEyATIVFTE | function: molecular association, regulation | process: cell differentiation, altered; carcinogenesis, induced; cell growth, induced; transcription, altered | protein binding: SHP-2 (induced) | PMID 26359984; 36581713
